Pathway figure: Proposed models of carotenoid metabolism mediated by red light during grapefruit ripening
Paper: Red light-transmittance bagging promotes carotenoid accumulation of grapefruit during ripening. Xiulian Huang, et al. Commun Biol. 2022;5:303. PMC8980019, F8

Caption: Pale pink and light green rounded rectangle, respectively, represents up- and down-regulated TFs in response to RL. Red and green arrow indicate positive and negative regulation of TFs on structural genes, respectively. Oval suggests structural genes in carotenoid metabolic pathway. Different colors represent up- and downregulation level for genes in response to RL. FC: fold change between RL and DS; MYB, MYB transcription factor; NAC, NAC transcription factor; MADS, MADS-box transcription factor; ERF, Ethylene response factor; AGL, amylo-alpha-1,6-glucisidase, 4-alpha-glucanotransferase; bHLH, basic helix-loop-helix transcription factor; WRKY, WRKY transcription factor; GGPPS2, geranylgeranyl diphosphate 2; PDS, phytoene desaturase; Z-ISO, ζ-carotene isomerase; ZDS, ζ-carotene desaturase; CRTISO, carotenoid isomerase; CYP97A, β-ring hydroxylase; CHYB, β-carotene hydroxylase; ZEP, zeaxanthin epoxidase; CCD, carotenoid cleavage dioxygenase.
